CPD-17297 (cpd37194) in ModelSEED biochemistry

formula C26H43O10R, charge 0; SMILES *C(=O)OC[C@H](CO[C@@H]1O[C@H](CO)[C@H](O)[C@H](O)[C@H]1O)OC(=O)CCCCC/C=C\C/C=C\CCCCC

Synonyms: (7Z,10Z)-hexadecadienoate-sn2-MGDG; (7Z,10Z)-hexadecadienoate-sn2-monogalactosyldiacylglycerol; 2-(7Z,10Z-hexadecadienoyl)-3-O-beta-D-galactosyl-sn-glycerol

MetaCyc CPD-17297

Formed in:
- O2 + 2 H+ + 2 Reduced-ferredoxins + CPD-17296 <=> 2 H2O + 2 Oxidized-ferredoxins + CPD-17297 (rxn48198)
Consumed in:
- O2 + 2 H+ + 2 Reduced-ferredoxins + CPD-17297 <=> 2 H2O + 2 Oxidized-ferredoxins + CPD-17298 (rxn45963)